kei (ZFIN:ZDB-GENE-070117-2143)
Organism: Danio rerio
Type: Gene Ontology causal activity model

Annotated activities:
- ZDB-GENE-070117-2143 acts causally upstream of or within otolith formation [mutant phenotype: PMID 9007244]